A lipid-related gene of Macaca mulatta (LIPID MAPS Proteome Database).

KEGG pathways: Lipoic acid metabolism; Metabolic pathways
GO function: transferase activity (IEA)
GO process: protein lipoylation (IEA)
GO component: mitochondrion (IEA)
Domains: Biotin/lipoate A/B protein ligase; Lipoyltransferase/lipoate-protein ligase

Name of this entry: LMP014308, lipoyltransferase 1 (Macaca mulatta).